Organism: Chloroflexus aurantiacus (strain ATCC 29366 / DSM 635 / J-10-fl)

Sub-pathway: L-isoleucine from 2-oxobutanoate
Step 2 of 4: Ketol-acid reductoisomerase (NADP(+)), gene ilvC (Caur_0165), UniProt A9WC26, EC 1.1.1.86
  (2R)-2,3-dihydroxy-3-methylbutanoate + NADP(+) = (2S)-2-acetolactate + NADPH + H(+) [RHEA:22068]
  (2R,3R)-2,3-dihydroxy-3-methylpentanoate + NADP(+) = (S)-2-ethyl-2-hydroxy-3-oxobutanoate + NADPH + H(+) [RHEA:13493]
  Cofactors: Mg(2+)
  Evidence for the pathway: by sequence model
Step 3 of 4: Dihydroxy-acid dehydratase, gene ilvD (Caur_2851), UniProt A9WF68, EC 4.2.1.9
  (2R)-2,3-dihydroxy-3-methylbutanoate => 3-methyl-2-oxobutanoate + H2O [RHEA:24809]
  (2R,3R)-2,3-dihydroxy-3-methylpentanoate => (S)-3-methyl-2-oxopentanoate + H2O [RHEA:27694]
  Cofactors: [2Fe-2S] cluster, Mg(2+)
  Function: Functions in the biosynthesis of branched-chain amino acids. Catalyzes the dehydration of (2R,3R)-2,3-dihydroxy-3-methylpentanoate (2,3-dihydroxy-3-methylvalerate) into 2-oxo-3-methylpentanoate (2-oxo-3-methylvalerate) and of (2R)-2,3-dihydroxy-3-methylbutanoate (2,3-dihydroxyisovalerate) into 2-oxo-3-methylbutanoate (2-oxoisovalerate), the penultimate precursor to L-isoleucine and L-valine, respectively.
  Evidence for the pathway: by sequence model

Pathway: L-isoleucine biosynthesis (amino-acid biosynthesis) in Chloroflexus aurantiacus (strain ATCC 29366 / DSM 635 / J-10-fl).
